Caption: The pro-inflammatory and anti-inflammatory roles of 5-HT signaling pathway in the gut of inflammatory bowel disease (IBD). 5-HT released from EC (enterochromaffin) cells directly or indirectly acts on immune cells (such as macrophages, dendritic cells, and T cells) as well as epithelial cells to produce more proinflammatory cytokines to exasperate gut inflammation. Blocking the 5-HT signaling of macrophages and dendritic cells reduces the release of proinflammatory cytokines and increases IL-10 production.
Paper: Serotonin: A Potent Immune Cell Modulator in Autoimmune Diseases. Minjie Wan, et al. Front Immunol. 2020;11:186. PMC7026253, F2
Pathway figure: Pro-inflammatory and anti-inflammatory roles of 5-HT signaling pathway in the gut of inflammatory bowel disease (IBD)
